very low density lipoprotein triglyceride
Homo sapiens, Comparative Toxicogenomics Database, MeSH C030106

Very low density lipoprotein triglyceride results in increased activity of protein:
- LPL (PMID 12573449)

Interactions in context:
- LPL protein results in increased hydrolysis of very low density lipoprotein triglyceride (PMID 18435438)
- [LPL protein results in increased hydrolysis of very low density lipoprotein triglyceride] which results in increased abundance of Fatty Acids, Unsaturated (PMID 18435438)
- Orlistat inhibits the reaction [very low density lipoprotein triglyceride results in increased activity of LPL protein] (PMID 12573449)
- very low density lipoprotein triglyceride affects the reaction [LPL protein results in decreased activity of TNF protein] (PMID 15994321)
- very low density lipoprotein triglyceride promotes the reaction [Tetradecanoylphorbol Acetate results in increased expression of LRP1 mRNA] (PMID 15910848)
